# CTBP1 mutation
KEGG variant 1487v1, Homo sapiens
Type: Loss of function
Gene: CTBP1  C-terminal binding protein 1

Variations
  mutations; OmimVar: 602618

Networks
  Epigenetic regulation by Polycomb complexes (nt06523)

Diseases
  Hypotonia, ataxia, developmental delay, and tooth enamel defect syndrome (H02619)

References
  Beck DB et al. A recurrent de novo CTBP1 mutation is associated with developmental delay, hypotonia, ataxia, and tooth enamel defects. Neurogenetics 17:173-8 (2016) PMID:27094857
